IscR regulon
Pseudomonas aeruginosa PAO1, CollecTF

Regulator gene: Q9HXI7, HTH-type transcriptional regulator

Repressed targets (2):
- tpx (PA2532), 2-Cys peroxiredoxin: site AAACCCGAGGTTTTCGCTCGGGTAAA at NC_002516.2:2860361-2860386, EMSA, Northern blot, Visual sequence inspection, PMID 22609922
- iscR (PA3815), HTH-type transcriptional regulator: site AATCCTGAGTAATTTGATCGGTCTT at NC_002516.2:4272728-4272752, qRT-PCR [RNA], Visual sequence inspection, PMID 24466226; site ATAGTTGACCTAATTACTCGGATAA at NC_002516.2:4272703-4272727, qRT-PCR [RNA], Visual sequence inspection, PMID 24466226
